Activation of cGAS-STING signaling following STING1 ubiquitination by TRIM69 (Human)
GO-CAM causal activity model. Organism: Homo sapiens.
Gene products: CGAS, IRF3, STING1, TBK1, TRIM69

Activities in causal order:
1. double-stranded DNA binding, enabled by CGAS [PMID 32911482, PMID 32912999]
   occurs in: cytosol [PMID 31544964]
   part of: cGAS/STING signaling pathway [PMID 32911482, PMID 32912999]
   directly positively regulates (+) step 2 (CGAS molecular condensate scaffold activity) [PMID 32911482, PMID 32912999]

2. molecular condensate scaffold activity, enabled by CGAS [PMID 32911482, PMID 32912999]
   occurs in: cytosol [PMID 31544964]
   part of: cGAS/STING signaling pathway [PMID 32911482, PMID 32912999]
   directly positively regulates (+) step 3 (CGAS 2',3'-cyclic GMP-AMP synthase activity) [PMID 30842659, PMID 30842662]

3. 2',3'-cyclic GMP-AMP synthase activity, enabled by CGAS [PMID 32911482, PMID 32912999]
   occurs in: cytosol [PMID 31544964]
   output: 2'-3'-cGAMP(2-) [PMID 32911482]
   part of: cGAS/STING signaling pathway [PMID 32911482, PMID 32912999]

4. ubiquitin protein ligase activity, enabled by TRIM69 [PMID 41865946]
   input: STING1 [PMID 41865946]
   part of: protein K63-linked ubiquitination (part of positive regulation of cGAS/STING signaling pathway) [PMID 41865946]
   directly positively regulates (+) step 5 (STING1 signaling adaptor activity) [PMID 41865946]

5. signaling adaptor activity, enabled by STING1 [PMID 25636800]
   input: IRF3 [PMID 25636800]; TBK1 [PMID 25636800]
   occurs in: endoplasmic reticulum-Golgi intermediate compartment membrane [PMID 32690950]
   part of: cGAS/STING signaling pathway [PMID 25636800]
   small-molecule activator (+): 2'-3'-cGAMP(2-)